Reaction: 6-methyl-octanoyl-ACP + carboxyacetyl-[acyl-carrier protein] = 8-methyl-3-oxo-decanoyl-ACP + CO2 + acyl carrier protein
Not balanced or not checked.
Compounds:
- 6-methyl-octanoyl-ACP (MNXM1092004; biggM:6moACP)
- carboxyacetyl-[acyl-carrier protein] (MNXM731937; chebi:17330), C3H3O3S*, charge 0, SMILES [*]SC(=O)CC(=O)O
- 8-methyl-3-oxo-decanoyl-ACP (MNXM1092018; biggM:8m3odACP)
- CO2 (MNXM13; chebi:16526), CO2, charge 0, SMILES O=C=O
- acyl carrier protein (named as in the source reaction)

The same reaction in each source database:
- BiGG: Acyl carrier protein + CO2 CO2 + 8-methyl-3-oxo-decanoyl-ACP = H+ + Malonyl-[acyl-carrier protein] + 6-methyl-octanoyl-ACP

Names: 6-methyl-octanoyl-ACP malonyl-acyl-carrier-protein C-acyltransferase decarboxylating

Source identifiers: BiGG 6MOAMCA
MetaNetX MNXR154107
